Pathway figure: Canonical Wnt signalling is critical for ISC niche maintenance and is potentiated by Lgr5
Paper: Identifying key regulators of the intestinal stem cell niche. Carrie A. Duckworth. Biochem Soc Trans. 2021 Nov 1;49(5):2163-2176. PMC8589435, F3
Possible Homo sapiens genes, matched automatically to the figure's text: LGR5, RNF43, APC, AN, LRP6

Caption: In the absence of Wnt ligands, β-catenin is held in a destruction complex that includes Dvl, Axin, Ck1, Gsk3 and Apc which results in β-catenin being targeted to the proteasome for degradation (A). When present, canonical Wnt ligands (eg Wnt3a) bind to frizzled receptors (Fzd) on proliferation-permissible cells which then recruit LRP6 and Dvl and release β-catenin from the destruction complex allowing β-catenin stabilisation and cytoplasmic accumulation. β-catenin can then translocate to the nucleus and binds to the T-cell factor/lymphoid enhancer factor (Tcf/Lef) transcription factor which results in the activation of a panel of genes critical for cell division []. R-spondins (Rspo) are important in potentiating this pathway by binding to Lgr5 and recruiting the Rnf43 ubiquitin ligase which targets the Lgr5–Rspo–Rnf43 complex for lysosomal degradation thus preventing Rnf43 from removing Fzd from the cell membrane and stabilising Fzd to enhance its availability for Wnt ligands [] (B).
